Virulence factor mviN homolog (mviN, b1069, UniProt P0AF16)

Organism: Escherichia coli K-12 MG1655
Location: Cell inner membrane; Multi-pass membrane protein
General function: Involved in lipid transporter activity
Specific function: Specific function unknown

Reactions
Undecaprenyl-diphospho-N-acetylmuramoyl-(N-acetylglucosamine)-L-alanyl-D-glutamyl-meso-2,6-diaminopimeloyl-D-alanyl-D-alanine + two linked disacharide pentapeptide murein units (uncrosslinked, middle of chain) => Hydrogen ion + Undecaprenyl diphosphate + three linked disacharide pentapeptide murein units (uncrosslinked, middle of chain)

Metabolites
Hydrogen ion; N-Acetylmuramoyl-L-alanyl-D-glutamyl-L-lysyl-D-alanyl-D-alanine-diphosphoundecaprenyl-N-acetylglucosamine; Undecaprenyl diphosphate; Undecaprenyl-diphospho-N-acetylmuramoyl-(N-acetylglucosamine)-L-alanyl-D-glutamyl-meso-2,6-diaminopimeloyl-D-alanyl-D-alanine

References
PMID 9278503, PMID 15919996, PMID 16738553, PMID 8905232